MNXR206069: reaction in the MetaNetX namespace

Reaction: L-leucine (MNXM1106761) + L-methionine (MNXM738804) + L-arginine (MNXM739527) = Methionyl-Arginyl-Leucine (MNXM1560678) + 2 H2O (WATER)
Mass and charge balanced.

The same reaction in each source database:
- VMH METARGLEUr: 2 Water + Methionyl-Arginyl-Leucine => L-arginine + L-methionine + L-leucine
